Regulon: TPP regulon
Species: Streptomyces griseus subsp. griseus NBRC 13350
Database: RegPrecise 3
Biological process: Thiamine biosynthesis
Effector: Thiamine pyrophosphate
Regulator family: RF00059
Regulog: TPP - Streptomycetaceae
Regulator type: RNA regulatory element
Size: 7 genes in 3 operons
Method: comparative genomics reconstruction; positions are relative to the first gene's start codon

Regulated operons:
Operon thiB-thiP-thiQ
  Element: CATATTCCGACAGGG... at -121 (score 49.1)
  thiB (SGR_1857): Thiamin ABC transporter, substrate-binding component
  thiP (SGR_1856): Thiamin ABC transporter, transmembrane component
  thiQ (SGR_1855): Thiamin ABC transporter, ATPase component
Operon thiO-thiS-thiG
  Element: GTAGAACACTCGCGG... at -111 (score 54.5)
  thiO (SGR_5394): Glycine oxidase ThiO (EC 1.4.3.19)
  thiS (SGR_5393): Sulfur carrier protein ThiS
  thiG (SGR_5392): Thiazole biosynthesis protein ThiG
Operon thiC
  Element: CCTTTGCACACGCGG... at -127 (score 42)
  thiC (SGR_3653): Thiamin biosynthesis protein ThiC
